TYR
Organism: Homo sapiens
Identifier: P14679
Protein name: Tyrosinase

Regulation collected from pathway and interaction resources:
PRKCB (Protein kinase C beta type) activates TYR [KEGG, PhosphoSite, RLIMS-P, SIGNOR, Wang, iPTMnet; PMID 10347209]
SOX10 (Transcription factor SOX-10) activates TYR [SPIKE; PMID 17516925]
TYRP1 (5,6-dihydroxyindole-2-carboxylic acid oxidase) inhibits TYR [HPRD, Wang; PMID 14623273]
Signalling regulators without a cited paper, each activates TYR: FGF7, MITF, SDS [Wang]
MITF (Microphthalmia-associated transcription factor) induces transcription of TYR [DoRothEA-A, ExTRI, GEREDB, GOA, KEGG, NTNU.Curated, PAZAR, SIGNOR, TFactS, TRRUST, DoRothEA confidence A; PMID 10080955, 10587587, 11532965, 12034359, 12093801, 12136092, 12204775, 12663655, 14717844, 15558216, 17083486, 17516925, 18424413, 19067971, 1999537, 20099279, 20482673, 20485200, 21519923, 21910056, 22259223, 23098757, 23872139, 23876066, 24769727, 7969144, 8645245, 8707852, 8749302, 8995290, 9158138, 9170159, 9500554, 9647758]
SOX10 (Transcription factor SOX-10) induces transcription of TYR [ExTRI, GEREDB, NTNU.Curated, TFe, DoRothEA confidence A; PMID 16757562, 17516925, 21210960]
USF1 (Upstream stimulatory factor 1) induces transcription of TYR [ExTRI, NTNU.Curated, RegNetwork, TRED, DoRothEA confidence D; PMID 11532965, 7478537, 7969144]
OTX2 (Homeobox protein OTX2) induces transcription of TYR [ExTRI, TRRUST, DoRothEA confidence D; PMID 12663655, 22259223]
CREB1 (Cyclic AMP-responsive element-binding protein 1) induces transcription of TYR [ExTRI, NTNU.Curated; PMID 17083486]
HNF1A (Hepatocyte nuclear factor 1-alpha) induces transcription of TYR [ExTRI, NTNU.Curated; PMID 12565907]
LEF1 (Lymphoid enhancer-binding factor 1) induces transcription of TYR [Pavlidis2021; PMID 26580798]
POU3F2 (POU domain, class 3, transcription factor 2) represses transcription of TYR [ExTRI, GEREDB, NTNU.Curated; PMID 7478537]
POU5F1 (POU domain, class 5, transcription factor 1) represses transcription of TYR [NTNU.Curated; PMID 7478537]
SOX9 (Transcription factor SOX-9) induces transcription of TYR [GEREDB, TRRUST, DoRothEA confidence D; PMID 17702866]
TCF4 (Transcription factor 4) represses transcription of TYR [Pavlidis2021; PMID 11382753]
TFEB (Transcription factor EB) induces transcription of TYR [GEREDB, TRRUST, DoRothEA confidence D; PMID 10707962]
TP53 (Cellular tumor antigen p53) represses transcription of TYR [ExTRI, GEREDB, NTNU.Curated, RegNetwork, TRED, DoRothEA confidence D; PMID 8857671]
hsa-miR-1291 targets the mRNA of TYR [miRTarBase; PMID 33318297]
Phosphorylation at Ser523 by PRKCB [PhosphoSite, RLIMS-P, SIGNOR; PMID 10347209]
Phosphorylation at Ser527 by PRKCB [PhosphoSite, RLIMS-P, SIGNOR; PMID 10347209]

Intercellular roles and location: cell surface, cell surface enzyme, extracellular, intracellular, plasma membrane transmembrane, receptor, transmembrane, transmembrane predicted